COL7A1 (Homo sapiens): relations recorded in Comparative Toxicogenomics Database
Gene-to-gene relations here were derived automatically, often by joining two papers through a shared chemical. They need not mean that one gene acts on the other.

COL7A1 has its expression controlled by ARNT [PMID 30381462]; HIF1A [PMID 30381462]; INS [PMID 28628672]; NOG [PMID 27188386]; PINCR [PMID 33656867]; SMARCA2 [PMID 30381462]; SMARCA4 [PMID 30381462]; TGFB1 [PMID 30165855]; TP53 [PMID 30381462].
COL7A1 has its state changed by HIF1A [PMID 30381462].
COL7A1 is affected by 17beta-estradiol [PMID 30165855]; 2,2',4,4'-Tetrabromodiphenyl ether [PMID 31675489]; 2,2',5,5'-tetrachlorobiphenyl [PMID 36804509]; 2,3,7,8-tetrachlorodibenzodioxine [PMID 23152189, 32109520]; 2,4,6-tribromophenol [PMID 31675489]; 2,4-dibromophenyl 2,4,6-tribromophenyl ether [PMID 31675489]; 3,3',5,5'-tetrabromobisphenol A [PMID 31675489]; 3-isobutyl-1-methyl-7H-xanthine [PMID 16997883, 28628672]; 4,4'-sulfonyldiphenol [PMID 27685785]; 8-Br-cAMP [PMID 16997883]; Arsenic Trioxide [PMID 22521957]; N(alpha)-methyl-L-tryptophan [PMID 31054353]; Resveratrol [PMID 23557933]; acetylsalicylic acid [PMID 15928584]; acrylamide [PMID 32763439]; aflatoxin B1 [PMID 21641981, 30157460]; benzo[a]pyrene [PMID 20106945, 22316170, 23735875, 27901495, 30157460]; bis(2-ethylhexyl) phthalate [PMID 31163220]; bisphenol A [PMID 28628672, 31675489]; bisphenol F [PMID 28628672]; butan-1-ol [PMID 29432896]; chloropicrin [PMID 26352163]; cinnamaldehyde [PMID 19524605]; clothianidin [PMID 29044138]; cobalt dichloride [PMID 30381462].
COL7A1 is affected by copper(II) sulfate [PMID 19549813]; cortisol [PMID 21267416]; cyclosporin A [PMID 20106945]; decabromodiphenyl ether [PMID 31675489]; dexamethasone [PMID 16997883, 25047013, 28628672]; diazepam [PMID 19114084]; dioxygen [PMID 30381462]; dorsomorphin [PMID 27188386]; ethanol [PMID 29432896]; gold molecular entity [PMID 34973136]; indometacin [PMID 28628672]; methylarsonous acid [PMID 24625837]; nickel atom [PMID 24768652]; ozone [PMID 35430440]; paracetamol [PMID 22230336, 33387578]; phenylmercury acetate [PMID 26272509, 27188386]; quercetin [PMID 21632981]; selenomethylselenocysteine [PMID 18514395]; simvastatin [PMID 17428261]; sodium arsenite [PMID 34032870]; sunitinib [PMID 31533062]; tert-butyl hydroperoxide [PMID 15336504]; triclosan [PMID 34523531]; troglitazone [PMID 19140230]; valproic acid [PMID 23179753].
COL7A1 is in a complex with HIF1A; SMARCA2; SMARCA4; TP53.